Organism: Rattus norvegicus
Source: CORUM 5.0

Subunits:
1. Igsf9b
2. Nlgn2

Complex: Igsf9b-Nlgn2 complex